EC 2.1.1.334: methanethiol S-methyltransferase

Class: Transferases (EC 2.-.-.-) > Transferring one-carbon groups (EC 2.1.-.-) > Methyltransferases (EC 2.1.1.-)
Reaction catalysed:
- methanethiol + S-adenosyl-L-methionine = dimethyl sulfide + S-adenosyl-L-homocysteine + H(+)
Rhea reactions: methanethiol + S-adenosyl-L-methionine = dimethyl sulfide + S-adenosyl-L-homocysteine + H(+) (RHEA:50428)
Comments:
- The enzyme, found in many bacterial taxa, is involved in a pathway that converts L-methionine to dimethyl sulfide.

Swiss-Prot proteins (6 in 5 organisms):
- Bradyrhizobium diazoefficiens (strain JCM 10833 / BCRC 13528 / IAM 13628 / NBRC 14792 / USDA 110): mddA1 (Q89V40), mddA2 (Q89I98)
- Crocosphaera subtropica (strain ATCC 51142 / BH68) (Cyanothece sp. (strain ATCC 51142)): mddA (B1WZQ6)
- Mycobacterium tuberculosis (strain ATCC 25618 / H37Rv): mddA (O05883)
- Pseudomonas deceptionensis: mddA (A0A0F6P9C0)
- Pseudomonas sp. (strain GM41(2012)): mddA (W6VBF4)
